# 3,4,5,3',4',5'-Hexachlorobiphenyl
KEGG compound C18115
Also called: PCB 169

Properties:
  Formula: C12H4Cl6
  Exact mass: 357.8444
  Mol weight: 360.87

Pathways:
  Dioxin degradation (map00621)

Classification:
  Endocrine disrupting compounds > Dioxins and dioxin-like compounds > Non-ortho (coplanar) PCBs

Cross-references:
  CAS: 32774-16-6
  PubChem: 96024332
  ChEBI: 81517
  J-GLOBAL: J79.027C
